PRDX1: innate immunity interactions
Curated in InnateDB. Organism: Homo sapiens.

Complex of 7 interactors (physical association). anti bait coimmunoprecipitation, epithelial cell, cervical cancer cell line, PMID 27607350
ISG15 interacts with PRDX1 (physical association). affinity chromatography technology, PMID 16815975; affinity chromatography technology, PMID 16009940; unspecified method, epithelial cell, cervical cancer cell line, PMID 16009940
PRDX1 interacts with IKBKAP (physical association). anti tag coimmunoprecipitation, embryonic kidney cell line, PMID 18303054; affinity chromatography technology, PMID 18303054
PRDX1 interacts with TPT1 (physical association). anti bait coimmunoprecipitation, epithelial cell, cervical cancer cell line, PMID 27607350
SUZ12 interacts with PRDX1 (physical association). anti bait coimmunoprecipitation, epithelial cell, prostate gland, PMID 24457600; affinity chromatography technology, PMID 24457600